Organism: Persephonella marina (strain DSM 14350 / EX-H1)

Sub-pathway: pyridoxine 5'-phosphate from D-erythrose 4-phosphate
Step 4 of 5: 4-hydroxythreonine-4-phosphate dehydrogenase, gene pdxA (PERMA_0123), UniProt C0QTA7, EC 1.1.1.262
  4-(phosphooxy)-L-threonine + NAD(+) = 3-amino-2-oxopropyl phosphate + CO2 + NADH [RHEA:32275]
  Cofactors: a divalent metal cation
  Location: Cytoplasm
  Evidence for the pathway: by sequence model
Step 5 of 5: Pyridoxine 5'-phosphate synthase, gene pdxJ (PERMA_0448), UniProt C0QU74, EC 2.6.99.2
  3-amino-2-oxopropyl phosphate + 1-deoxy-D-xylulose 5-phosphate = pyridoxine 5'-phosphate + phosphate + 2 H2O + H(+) [RHEA:15265]
  Location: Cytoplasm
  Function: Catalyzes the complicated ring closure reaction between the two acyclic compounds 1-deoxy-D-xylulose-5-phosphate (DXP) and 3-amino-2-oxopropyl phosphate (1-amino-acetone-3-phosphate or AAP) to form pyridoxine 5'-phosphate (PNP) and inorganic phosphate.
  Evidence for the pathway: by sequence model

Pathway: pyridoxine 5'-phosphate biosynthesis (cofactor biosynthesis) in Persephonella marina (strain DSM 14350 / EX-H1).
